Target: ZNF266
Organism: Homo sapiens
Identifier: Q14584
Protein name: Zinc finger protein 266

Regulation collected from pathway and interaction resources:
1. MEF2A (Myocyte-specific enhancer factor 2A) induces transcription of ZNF266 [ExTRI, HTRI, HTRIdb, DoRothEA confidence D; PMID 21468593]
2. Binding partners, no direction known: CEP70 [HuRI, IntAct; PMID 25416956, 32296183]; MDFI [HuRI, IntAct; PMID 25416956, 32296183]; MTUS2 [HuRI, IntAct; PMID 31515488, 32296183]

Intercellular roles and location: intracellular